Organism: Drosophila melanogaster

Steps, following the curated links (steps without a link are placed after those that make their inputs):

Reaction 1: Binding
Equation: BMP [extracellular] + BMPR2 [integral component of plasma membrane] => BMP:BMPR2 [plasma membrane]
Where:
  BMP (as a complex) = complex of BMP, BMP
  BMP: family of Homo sapiens BMP4, BMP7, BMP6, BMP5, BMP8B, BMP10, BMP3, GDF11, BMP2, GDF10, MSTN, BMP15, GDF3, GDF2, GDF6, GDF7, GDF9, GDF5; Drosophila melanogaster scw
  BMPR2 (as a complex) = complex of BMPR2, BMPR2
  BMPR2: any of BMPR2
  BMP:BMPR2 = complex of BMP, BMPR2
Evidence (PubMed): 16762360, 16123801, 15871923
Next: step 2

Reaction 2: Binding
Equation: BMPR1 [integral component of plasma membrane] + BMP:BMPR2 [plasma membrane] => BMP:BMP receptor [plasma membrane]
Where:
  BMPR1 (as a complex) = complex of BMPR1, BMPR1
  BMPR1: any of BMPR1B, BMPR1A
  BMP:BMP receptor = complex of BMP receptor complex {form 2}, BMP
  BMP receptor complex {form 2} = complex of BMPR2, BMPR1
Evidence (PubMed): 16123801, 16762360, 15871923
Next: step 3

Reaction 3: Phosphorylation
Equation: BMPR1 => BMPR1_p
Location: integral component of plasma membrane
Enzyme or catalyst: BMPR2
Where:
  BMPR1_p = complex of BMPR1_p {phosphorylated}, BMPR1_p {phosphorylated}
Evidence (PubMed): 16762360, 14687659
Next: step 4

Reaction 4: Binding
Equation: BMP receptor complex {form 1} [integral component of plasma membrane] + R-smad [cytosol] => BMP receptor complex:R-Smad {form 2} [plasma membrane]
Where:
  BMP receptor complex {form 1} = complex of BMPR2, BMPR1_p
  R-smad: family of Homo sapiens SMAD9, SMAD5, SMAD3, SMAD1, SMAD2; Drosophila melanogaster Mad
  BMP receptor complex:R-Smad {form 2} = complex of BMP receptor complex {form 1}, R-smad
Evidence (PubMed): 16123801, 15871923, 16762360
Next: step 5

Reaction 5: Phosphorylation
Equation: R-smad => R-smad_pS {phosphorylated}
Location: extrinsic component of cytoplasmic side of plasma membrane
Enzyme or catalyst: BMPR1_p [integral component of plasma membrane]
Where:
  R-smad_pS: family of Homo sapiens SMAD9, SMAD5, SMAD3, SMAD1, SMAD2; Drosophila melanogaster Mad
Evidence (PubMed): 16762360, 16123801, 15871923
Next: step 6

Reaction 6: Dissociation
Equation: BMP receptor complex:R-Smad {form 1} [plasma membrane] => R-smad_pS {phosphorylated} [cytosol] + BMP receptor complex {form 1} [integral component of plasma membrane]
Where:
  BMP receptor complex:R-Smad {form 1} = complex of R-smad_pS {phosphorylated}, BMP receptor complex {form 1}
Evidence (PubMed): 15871923
Next: step 7

Reaction 7: Binding
Equation: Smad4 + R-smad_pS {phosphorylated} => R-Smad:Smad4 {form 1}
Location: cytosol
Where:
  Smad4: any of SMAD4
  R-Smad:Smad4 {form 1} = complex of R-smad_pS {phosphorylated}, Smad4
Evidence (PubMed): 16762360, 16123801, 15871923
Next: step 8

Reaction 8: Translocation
Equation: R-Smad:Smad4 {form 1} [cytosol] => R-Smad:Smad4 {form 1} [nucleus]
Evidence (PubMed): 16123801, 15871923
Next: step 9

Reaction 9: Binding
Equation: R-Smad:Smad4 {form 1} [nucleus] + Coactivator [nucleus] + Gene {form 2} [chromatin] => R-Smad:Smad4:Coactivator:responsive element [nucleus]
Where:
  Coactivator: any of EP300, CREBBP, MAML3, SMARCA4, WT1, MAML1, MAML2
  Gene {form 2} = complex of responsive element (DNA), cording region (IMR_0100839) (DNA)
  responsive element (DNA): any of IGS_0000021, IGS_0000019, IGS_0000018
  R-Smad:Smad4:Coactivator:responsive element = complex of R-Smad:Smad4 {form 1}, Gene {form 2}, Coactivator
Evidence (PubMed): 16123801, 17719560

Reaction 10: Binding
Equation: Smad5_pS {phosphorylated} + Smad4 => Smad5:Smad4
Location: cytosol
Where:
  Smad5_pS: any of SMAD5
  Smad5:Smad4 = complex of Smad5_pS {phosphorylated}, Smad4
Evidence (PubMed): 16123801, 15871923

Reaction 11: Binding
Equation: Smad4 + Smad1_p {phosphorylated} => Smad1:Smad4
Location: cytosol
Where:
  Smad1_p: any of SMAD1
  Smad1:Smad4 = complex of Smad1_p {phosphorylated}, Smad4
Evidence (PubMed): 10232991, 14687659

Reaction 12: Binding
Equation: Smad4 + Smad8_pS {phosphorylated} => Smad8:Smad4
Location: cytosol
Where:
  Smad8_pS: any of SMAD9
  Smad8:Smad4 = complex of Smad4, Smad8_pS {phosphorylated}
Evidence (PubMed): 16123801, 15871923

Genes (2): Mad, scw
Homo sapiens genes: BMP10, BMP15, BMP2, BMP3, BMP4, BMP5, BMP6, BMP7, BMP8B, BMPR1A, BMPR1B, BMPR2, CREBBP, EP300, GDF10, GDF11, GDF2, GDF3, GDF5, GDF6, GDF7, GDF9, IGS_0000018, IGS_0000019, IGS_0000021, IMR_0100839, MAML1, MAML2, MAML3, MSTN, SMAD1, SMAD2, SMAD3, SMAD4, SMAD5, SMAD9, SMARCA4, WT1

Name of the pathway: BMP signaling pathway ( BMP signaling in Drosophila )
INOH (Pathway Commons 12) MI0034943; GO: BMP signaling pathway (GO:0030509)

Evidence (PubMed): 16762360, 16123801, 15871923